Figure 1. Biosynthetic pathway leading to antraquinone glucosides
Isolation and characterization of a novel glucosyltransferase involved in production of emodin-6-O-glucoside and rhaponticin in Rheum palmatum. Aki Yamada, et al. Plant Biotechnol (Tokyo). 2020 Sep 25;37(3):293-299. PMC7557662, F1

Figure 1. Biosynthetic pathway leading to antraquinone glucosides. PSPG; plant secondary product glycosyltransferase.
